Thiamin pyrophosphokinase 1 (gene TPK1, UniProt Q9H3S4, HMDBP00633, locus 7q34-q35); also called PP20, Placental protein 20, Thiamine pyrophosphokinase 1, hTPK1

Organism: Homo sapiens
Type: enzyme
EC: 2.7.6.-
General function: Involved in thiamin diphosphokinase activity
Specific function: Catalyzes the phosphorylation of thiamine to thiamine pyrophosphate. Can also catalyze the phosphorylation of pyrithiamine to pyrithiamine pyrophosphate.
Domains: TPK_catalytic (PF04263), TPK_B1_binding (PF04265)

Reactions:
reaction R00619 (experimental data)
reaction R00616 (experimental data)

Associated metabolites:
Thiamine pyrophosphate; Thiamine; Adenosine triphosphate; Adenosine monophosphate; ADP; Thiamine triphosphate

Pathways:
thiamine diphosphate biosynthesis; Thiamine Metabolism (SMP00076); Thiamine metabolism (map00730)

Gene Ontology:
Biological process: thiamine-containing compound metabolic process; thiamine metabolic process; thiamine diphosphate biosynthetic process
Cellular component: cytosol
Function: binding; catalytic activity; transferase activity; transferase activity, transferring phosphorus-containing groups; nucleoside binding; purine nucleoside binding; adenyl nucleotide binding; adenyl ribonucleotide binding; atp binding; diphosphotransferase activity; thiamin diphosphokinase activity
Molecular function: ATP binding; kinase activity; thiamine diphosphokinase activity
Process: metabolic process; cellular metabolic process; cofactor metabolic process; coenzyme metabolic process; cellular aromatic compound metabolic process; coenzyme biosynthetic process; thiamin diphosphate biosynthetic process; thiamin and derivative metabolic process; thiamin metabolic process

References:
PMID 14702039, PMID 15489334, PMID 11342111, PMID 11342117, PMID 15664409